# yybP-ykoY regulon

Organism: Vibrio shilonii AK1
Source: RegPrecise 3
Regulator type: RNA regulatory element
Size: 2 genes in 2 operons
Method: comparative genomics reconstruction; positions are relative to the first gene's start codon

Regulated operons:
- COG2119. Element: CCGCCATCTTTGGGG... at -203 (score 62.4). Genes: COG2119 (VSAK1_12657): hypothetical protein.
- ykoY. Element: CCGCTCGTTTTGGGG... at -196 (score 56.2). Genes: ykoY (VSAK1_14500): Integral membrane protein TerC.

Regulator family: RF00080
Regulog: yybP-ykoY - Vibrionales
